Organism: Zymomonas mobilis subsp. mobilis (strain ATCC 31821 / ZM4 / CP4)

Member: Phosphogluconate dehydratase, gene edd (ZMO0368), UniProt P21909, EC 4.2.1.12
  6-phospho-D-gluconate = 2-dehydro-3-deoxy-6-phospho-D-gluconate + H2O [RHEA:17277] PMID:2254282
  Cofactors: [4Fe-4S] cluster
  Function: Catalyzes the dehydration of 6-phospho-D-gluconate to 2-dehydro-3-deoxy-6-phospho-D-gluconate.
  Evidence for the pathway: curator inference (PMID:2254282)

Pathway: Entner-Doudoroff pathway (carbohydrate metabolism) in Zymomonas mobilis subsp. mobilis (strain ATCC 31821 / ZM4 / CP4).
